Pathway figure: Schematic illustration depicting the potential pathways associated with the anti-inflammatory effects of ESEAF on LPS-stimulated BV-2 microglia cells
Paper: Anti-neuroinflammatory Activity of Elephantopus scaber L. via Activation of Nrf2/HO-1 Signaling and Inhibition of p38 MAPK Pathway in LPS-Induced Microglia BV-2 Cells. Chim-Kei Chan, et al. Front Pharmacol. 2017;8:397. PMC5478732, F7
Candidate Homo sapiens genes, from OCR of the figure and alias matching: IRF6, CRK, MAPK14, MAPK1, AIMP2, GRAP2, AHSA1, POLDIP2, MAPK11, MAPK12, MAPK13, GABPA, NFE2L2, NFKB1, NOS2, ISYNA1, PTGS2, TNF, IL1B, SOD1, SOD2, SOD3, HMOX1
